MNXR148792: UDP-2-acetamido-4-amino-2,4,6-trideoxyglucose:2-oxoglutarate aminotransferase

Reaction: UDP-2-acetamido-4-amino-2,4,6-trideoxyglucose + 2-oxoglutarate + 2 H(+) = UDP-2-acetamido-4-dehydro-2,6-dideoxy-beta-D-glucose + L-glutamate
Mass and charge balanced.
Compounds:
- UDP-2-acetamido-4-amino-2,4,6-trideoxyglucose (MNXM1104915; seedM:cpd02819), C17H27N4O15P2, charge -1, SMILES CC(=O)N[C@H]1[C@H](OP(=O)([O-])OP(=O)([O-])OC[C@H]2O[C@@H](N3C=CC(=O)NC3=O)[C@H](O)[C@@H]2O)O[C@H](C)[C@@H]([NH3+])[C@@H]1O
- 2-oxoglutarate (MNXM1368744; chebi:16810), C5H4O5, charge -2, SMILES O=C([O-])CCC(=O)C(=O)[O-]
- H(+) (MNXM1; mnx:PROTON), H, charge 1, SMILES [H+]
- UDP-2-acetamido-4-dehydro-2,6-dideoxy-beta-D-glucose (MNXM1785; chebi:17867), C17H25N3O16P2, charge 0, SMILES CC(=O)N[C@H]1[C@H](OP(=O)(O)OP(=O)(O)OC[C@H]2O[C@@H](N3C=CC(=O)NC3=O)[C@H](O)[C@@H]2O)O[C@H](C)C(=O)[C@@H]1O
- L-glutamate (MNXM741173; chebi:29985), C5H8NO4, charge -1, SMILES [NH3+][C@@H](CCC(=O)[O-])C(=O)[O-]
EC numbers: 2.6.1.34 (UDP-N-acetylbacillosamine transaminase); 2.6.1.91 (Transferred entry: 2.6.1.34)

The same reaction in each source database:
- ModelSEED rxn03122 (UDP-2-acetamido-4-amino-2,4,6-trideoxyglucose:2-oxoglutarate aminotransferase; R04529; UDP-2-acetamido-4-amino-2,4,6-trideoxyglucose transaminase; UDP-2-acetamido-4-amino-2,4,6-trideoxyglucose:2-oxoglutarate; UDP-4-amino-4,6-dideoxy-N-acetyl-alpha-D-glucosamine:2-oxoglutarate aminotransferase; aminotransferase; uridine diphospho-4-amino-2-acetamido-2,4,6-trideoxyglucose aminotransferase): 2-Oxoglutarate + UDP-2-acetamido-4-amino-2,4,6-trideoxyglucose = L-Glutamate + UDP-2-acetamido-4-dehydro-2,6-dideoxyglucose
